Pathway: dTMP biosynthesis via salvage pathway
Organism: Escherichia coli (strain K12)

Class: Pyrimidine metabolism

Sub-pathway: dTMP from thymine
Step 1 of 2: Thymidine phosphorylase, gene deoA (b4382), UniProt P07650, EC 2.4.2.4
  thymidine + phosphate = 2-deoxy-alpha-D-ribose 1-phosphate + thymine [RHEA:16037]
